Cep128 (MGI:MGI:1922466)
GO-CAM causal activity model. Organism: Mus musculus.

Annotated activities:
- Cep128 acts causally upstream of or within spermatogenesis [PMID 35296684]
- Cep128 acts causally upstream of or within sperm flagellum assembly [PMID 35296684]
- Cep128 acts causally upstream of or within regulation of gene expression (primary input Wbp2nl; primary input Rcbtb2; primary input Crisp1; primary input Prss55; primary input Defb22) [PMID 35296684]
- Cep128 acts causally upstream of or within motile cilium assembly [PMID 35296684]
- Cep128 has no recorded molecular function [GO_REF:0000015]
Other statements:
- Cep128 (located in centriole (part of germ cell)) [PMID 35296684]
- Cep128 (located in ciliary basal body) [PMID 35296684]
- Cep128 (located in sperm head-tail coupling apparatus) [PMID 35296684]